One subsystem of iCstr1054FB23 (BioModels MODEL2304270001), a genome-scale metabolic model of Corynebacterium striatum: 94 reactions and 105 genes.

1. Acetylornithine deacetylase, EC 3.5.1.14, 3.5.1.16
   N2-Acetyl-L-ornithine + H2O => Acetate + L-Ornithine  (default)
   Genes: I6I11_12265 or I6I11_13285 or I6I11_05615

2. Ornithine carbamoyltransferase, EC 2.1.3.3
   Carbamoyl phosphate + L-Ornithine <=> L-Citrulline + H+ + Phosphate  (default)
   Genes: I6I11_02835

3. Argininosuccinate synthase, EC 6.3.4.5
   L-Aspartate + ATP + L-Citrulline => AMP + N(omega)-(L-Arginino)succinate + H+ + Diphosphate  (default)
   Genes: I6I11_02825

4. Argininosuccinate lyase, EC 4.3.2.1
   N(omega)-(L-Arginino)succinate <=> L-Arginine + Fumarate  (default)
   Genes: I6I11_02820

5. Arginase, EC 3.5.3.1
   L-Arginine + H2O => L-Ornithine + Urea  (default)

6. Ornithine cyclodeaminase, EC 4.3.1.12
   L-Ornithine <=> Ammonium + L-Proline  (default)
   Genes: I6I11_12820

7. Ornithine transacetylase, EC 2.3.1.35
   N2-Acetyl-L-ornithine + L-Glutamate <=> N-Acetyl-L-glutamate + L-Ornithine  (default)
   Genes: I6I11_02850

8. Acetylglutamate kinase, EC 2.7.2.8
   N-Acetyl-L-glutamate + ATP => N-Acetyl-L-glutamyl 5-phosphate + ADP  (default)
   Genes: I6I11_02845

9. N-acetyl-g-glutamyl-phosphate reductase, EC 1.2.1.38
   N-Acetyl-L-glutamate 5-semialdehyde + Nicotinamide adenine dinucleotide phosphate + Phosphate <=> N-Acetyl-L-glutamyl 5-phosphate + H+ + Nicotinamide adenine dinucleotide phosphate - reduced  (default)
   Genes: I6I11_02855

10. S-adenosylhomocysteine nucleosidase, EC 3.2.2.9
   S-Adenosyl-L-homocysteine + H2O => Adenine + S-Ribosyl-L-homocysteine  (default)
   Genes: I6I11_07405

11. S-ribosylhomocysteine cleavage enzyme, EC 4.4.1.21
   S-Ribosyl-L-homocysteine => 4,5-dihydroxy-2,3-pentanedione + L-Homocysteine  (default)
   Genes: I6I11_10630

12. Methionine synthase, EC 2.1.1.13
   5-Methyltetrahydrofolate + L-Homocysteine => L-Methionine + 5,6,7,8-Tetrahydrofolate  (default)
   Genes: I6I11_09295

13. Methionine adenosyltransferase, EC 2.5.1.6
   ATP + H2O + L-Methionine => S-Adenosyl-L-methionine + Phosphate + Diphosphate  (default)
   Genes: I6I11_02115

14. Glycine hydroxymethyltransferase, reversible, EC 2.1.2.1
   L-Serine + 5,6,7,8-Tetrahydrofolate <=> Glycine + H2O + 5,10-Methylenetetrahydrofolate  (default)
   Genes: I6I11_00665

15. 5 methyltetrahydropteroyltriglutamate homocysteine S methyltransferase, EC 2.1.1.14
   L-Homocysteine + 5 Methyltetrahydropteroyltri L glutamate C25H36N8O12 => Tetrahydropteroyltri L glutamate C24H34N8O12 + L-Methionine  (default)
   Genes: I6I11_09295

16. Aspartate kinase, EC 2.7.2.4
   L-Aspartate + ATP <=> 4-Phospho-L-aspartate + ADP  (default)
   Genes: I6I11_10170

17. Aspartate-semialdehyde dehydrogenase, EC 1.2.1.11
   L-Aspartate 4-semialdehyde + Nicotinamide adenine dinucleotide phosphate + Phosphate <=> 4-Phospho-L-aspartate + H+ + Nicotinamide adenine dinucleotide phosphate - reduced  (default)
   Genes: I6I11_10175

18. ATP phosphoribosyltransferase, EC 2.4.2.17
   ATP + 5-Phospho-alpha-D-ribose 1-diphosphate + 6 H+ => Diphosphate + 1-(5-Phosphoribosyl)-ATP  (default)
   Genes: I6I11_02445

19. Phosphoribosyl-ATP pyrophosphatase, EC 3.6.1.31
   H2O + 1-(5-Phosphoribosyl)-ATP => 7 H+ + Diphosphate + 1-(5-Phosphoribosyl)-AMP  (default)
   Genes: I6I11_02440

20. Phosphoribosyl-AMP cyclohydrolase, EC 3.5.4.19
   H2O + 1-(5-Phosphoribosyl)-AMP => 1-(5-Phosphoribosyl)-5-[(5-phosphoribosylamino)methylideneamino]imidazole-4-carboxamide  (default)
   Genes: I6I11_04435

21. 1-(5-phosphoribosyl)-5-[(5-phosphoribosylamino)methylideneamino)imidazole-4-carboxamide isomerase, EC 5.3.1.16
   1-(5-Phosphoribosyl)-5-[(5-phosphoribosylamino)methylideneamino]imidazole-4-carboxamide <=> 5-[(5-phospho-1-deoxyribulos-1-ylamino)methylideneamino]-1-(5-phosphoribosyl)imidazole-4-carboxamide  (default)
   Genes: I6I11_04450

22. Imidazole-glycerol-3-phosphate synthase, EC 2.4.2.-, 4.1.3.-
   L-Glutamine + 5-[(5-phospho-1-deoxyribulos-1-ylamino)methylideneamino]-1-(5-phosphoribosyl)imidazole-4-carboxamide => 5-Amino-1-(5-Phospho-D-ribosyl)imidazole-4-carboxamide + D-erythro-1-(Imidazol-4-yl)glycerol 3-phosphate + L-Glutamate + H+  (default)
   Genes: I6I11_04440 and I6I11_04455

23. Imidazoleglycerol-phosphate dehydratase, EC 4.2.1.19
   D-erythro-1-(Imidazol-4-yl)glycerol 3-phosphate => H2O + 3-(Imidazol-4-yl)-2-oxopropyl phosphate  (default)
   Genes: I6I11_04470

24. Histidinol-phosphate transaminase, EC 2.6.1.9
   L-Glutamate + 3-(Imidazol-4-yl)-2-oxopropyl phosphate => 2-Oxoglutarate + L-Histidinol phosphate  (default)
   Genes: I6I11_09870 or I6I11_04475

25. 2 aminoadipate transaminase, EC 2.6.1.39
   2 Oxoadipate + L-Glutamate <=> L 2 Aminoadipate + 2-Oxoglutarate  (default)
   Genes: I6I11_10105

26. Acetylornithine transaminase, EC 2.6.1.11
   N2-Acetyl-L-ornithine + 2-Oxoglutarate <=> N-Acetyl-L-glutamate 5-semialdehyde + L-Glutamate  (default)
   Genes: I6I11_02840

27. N-acetylglutamate synthase, EC 2.3.1.1
   Acetyl-CoA + L-Glutamate => N-Acetyl-L-glutamate + Coenzyme A + H+  (default)

28. L-alanine transaminase, EC 2.6.1.2
   2-Oxoglutarate + L-Alanine <=> L-Glutamate + Pyruvate  (default)
   Genes: I6I11_07460 or I6I11_00975

29. Aspartate transaminase, EC 2.6.1.1
   2-Oxoglutarate + L-Aspartate <=> L-Glutamate + Oxaloacetate  (default)
   Genes: I6I11_07460 or I6I11_12780

30. Glutamine synthetase, EC 6.3.1.2
   ATP + L-Glutamate + Ammonium => ADP + L-Glutamine + H+ + Phosphate  (default)
   Genes: I6I11_04960 or I6I11_05035

31. Anthranilate synthase, EC 4.1.3.27
   Chorismate + L-Glutamine => Anthranilate + L-Glutamate + H+ + Pyruvate  (default)
   Genes: I6I11_08995 or (I6I11_08990 and I6I11_08995) or (I6I11_08990 and I6I11_09000)

32. Anthranilate phosphoribosyltransferase, EC 2.4.2.18
   Anthranilate + 5-Phospho-alpha-D-ribose 1-diphosphate => Diphosphate + N-(5-Phospho-D-ribosyl)anthranilate  (default)
   Genes: I6I11_08995 or I6I11_09000

33. Phosphoribosylanthranilate isomerase (irreversible), EC 5.3.1.24
   N-(5-Phospho-D-ribosyl)anthranilate => 1-(2-Carboxyphenylamino)-1-deoxy-D-ribulose 5-phosphate  (default)
   Genes: I6I11_09005 or I6I11_04450

34. Indole-3-glycerol-phosphate synthase, EC 4.1.1.48
   1-(2-Carboxyphenylamino)-1-deoxy-D-ribulose 5-phosphate + H+ => C'-(3-Indolyl)-glycerol 3-phosphate + CO2 + H2O  (default)
   Genes: I6I11_08995 or I6I11_09005 or I6I11_04425

35. Tryptophan synthase (indoleglycerol phosphate), EC 4.2.1.20
   C'-(3-Indolyl)-glycerol 3-phosphate + L-Serine => Glyceraldehyde 3-phosphate + H2O + L-Tryptophan  (default)
   Genes: I6I11_09010 or (I6I11_09010 and I6I11_09015)

36. Glyceraldehyde-3-phosphate dehydrogenase, EC 1.2.1.12, 1.2.1.59
   Glyceraldehyde 3-phosphate + Nicotinamide adenine dinucleotide + Phosphate <=> 3-Phospho-D-glyceroyl phosphate + H+ + Nicotinamide adenine dinucleotide - reduced  (default)
   Genes: I6I11_00435 or I6I11_02190

37. Phosphoglycerate kinase, EC 2.7.2.3
   3-Phospho-D-glycerate + ATP <=> 3-Phospho-D-glyceroyl phosphate + ADP  (default)
   Genes: I6I11_02195

38. Transaldolase, EC 2.2.1.2
   Glyceraldehyde 3-phosphate + Sedoheptulose 7-phosphate <=> D-Erythrose 4-phosphate + D-Fructose 6-phosphate  (default)
   Genes: I6I11_02225

39. 3-deoxy-D-arabino-heptulosonate 7-phosphate synthetase, EC 2.5.1.54
   D-Erythrose 4-phosphate + H2O + Phosphoenolpyruvate => 2-Dehydro-3-deoxy-D-arabino-heptonate 7-phosphate + Phosphate  (default)
   Genes: I6I11_04755

40. 3-dehydroquinate synthase, EC 4.2.3.4
   2-Dehydro-3-deoxy-D-arabino-heptonate 7-phosphate => 3-Dehydroquinate + Phosphate  (default)
   Genes: I6I11_03015

41. 3-dehydroquinate dehydratase, irreversible, EC 4.2.1.10
   3-Dehydroquinate => 3-Dehydroshikimate + H2O  (default)
   Genes: I6I11_07300 or I6I11_03010

42. Shikimate dehydrogenase, EC 1.1.1.25, 1.1.1.282
   3-Dehydroshikimate + H+ + Nicotinamide adenine dinucleotide phosphate - reduced <=> Nicotinamide adenine dinucleotide phosphate + Shikimate  (default)
   Genes: I6I11_03035

43. Shikimate kinase, EC 2.7.1.71
   ATP + Shikimate => ADP + H+ + Shikimate 5-phosphate  (default)
   Genes: I6I11_03020

44. 3-phosphoshikimate 1-carboxyvinyltransferase, EC 2.5.1.19
   Phosphoenolpyruvate + Shikimate 5-phosphate <=> 5-O-(1-Carboxyvinyl)-3-phosphoshikimate + Phosphate  (default)
   Genes: I6I11_13055

45. Chorismate synthase, EC 4.2.3.5
   5-O-(1-Carboxyvinyl)-3-phosphoshikimate => Chorismate + Phosphate  (default)
   Genes: I6I11_03025

46. Chorismate mutase, EC 5.4.99.5
   Chorismate => Prephenate  (default)
   Genes: I6I11_13600

47. Prephenate dehydrogenase, EC 1.3.1.12
   Nicotinamide adenine dinucleotide + Prephenate => 3-(4-Hydroxyphenyl)pyruvate + CO2 + Nicotinamide adenine dinucleotide - reduced  (default)
   Genes: I6I11_09965

48. Tyrosine transaminase, EC 2.6.1.1, 2.6.1.5, 2.6.1.57, 2.6.1.9
   2-Oxoglutarate + L-Tyrosine <=> 3-(4-Hydroxyphenyl)pyruvate + L-Glutamate  (default)
   Genes: I6I11_07460 or I6I11_12095 or I6I11_12780

49. Glutamate 5-kinase, EC 2.7.2.11
   ATP + L-Glutamate => ADP + L-Glutamate 5-phosphate  (default)
   Genes: I6I11_05745

50. Glutamate-5-semialdehyde dehydrogenase, EC 1.2.1.41
   L-Glutamate 5-phosphate + H+ + Nicotinamide adenine dinucleotide phosphate - reduced => L-Glutamate 5-semialdehyde + Nicotinamide adenine dinucleotide phosphate + Phosphate  (default)
   Genes: I6I11_05705

51. L-glutamate 5-semialdehyde dehydratase (spontaneous)
   L-Glutamate 5-semialdehyde => 1-Pyrroline-5-carboxylate + H2O + H+  (default)
   Genes: none (spontaneous)

52. Pyrroline-5-carboxylate reductase, EC 1.5.1.2
   1-Pyrroline-5-carboxylate + 2 H+ + Nicotinamide adenine dinucleotide phosphate - reduced => Nicotinamide adenine dinucleotide phosphate + L-Proline  (default)
   Genes: I6I11_10900

53. Pyrroline-5-carboxylate reductase(nadh), EC 1.5.1.2, 1.5.99.8
   1-Pyrroline-5-carboxylate + 2 H+ + Nicotinamide adenine dinucleotide - reduced => Nicotinamide adenine dinucleotide + L-Proline  (default)
   Genes: I6I11_10900

54. Isoleucine transaminase, EC 2.6.1.42
   2-Oxoglutarate + L-Isoleucine <=> (S)-3-Methyl-2-oxopentanoate + L-Glutamate  (default)
   Genes: I6I11_04855

55. Leucine transaminase, EC 2.6.1.42, 2.6.1.6, 2.6.1.67
   2-Oxoglutarate + L-Leucine <=> 4-Methyl-2-oxopentanoate + L-Glutamate  (default)
   Genes: I6I11_04855

56. Phenylalanine transaminase, EC 2.6.1.1, 2.6.1.5, 2.6.1.57, 2.6.1.9
   2-Oxoglutarate + L-Phenylalanine <=> L-Glutamate + Phenylpyruvate  (default)
   Genes: I6I11_07460 or I6I11_12095 or I6I11_12780

57. Phosphoserine transaminase, EC 2.6.1.52
   3-Phosphohydroxypyruvate + L-Glutamate => 2-Oxoglutarate + O-Phospho-L-serine  (default)
   Genes: I6I11_13410

58. Isocitrate dehydrogenase (NADP), EC 1.1.1.42
   Isocitrate + Nicotinamide adenine dinucleotide phosphate <=> 2-Oxoglutarate + CO2 + Nicotinamide adenine dinucleotide phosphate - reduced  (default)
   Genes: I6I11_12135 or I6I11_12160

59. Succinyldiaminopimelate transaminase, EC 2.6.1.17
   2-Oxoglutarate + N-Succinyl-LL-2,6-diaminoheptanedioate <=> L-Glutamate + N-Succinyl-2-L-amino-6-oxoheptanedioate  (default)
   Genes: I6I11_13340 or I6I11_00975 or I6I11_02840

60. Valine transaminase, EC 2.6.1.42, 2.6.1.6
   2-Oxoglutarate + L-Valine <=> 3-Methyl-2-oxobutanoate + L-Glutamate  (default)
   Genes: I6I11_04855

61. 2-isopropylmalate synthase, EC 2.3.3.13
   3-Methyl-2-oxobutanoate + Acetyl-CoA + H2O => 3-Carboxy-3-hydroxy-4-methylpentanoate + Coenzyme A + H+  (default)
   Genes: I6I11_10155

62. Phosphoserine phosphatase (L-serine), EC 3.1.3.3
   H2O + O-Phospho-L-serine => Phosphate + L-Serine  (default)
   Genes: I6I11_02330 or (I6I11_09370 and I6I11_10915 and I6I11_06370)

63. Serine O-acetyltransferase, EC 2.3.1.30
   Acetyl-CoA + L-Serine <=> O-Acetyl-L-serine + Coenzyme A  (default)
   Genes: I6I11_06540

64. Cysteine synthase, EC 2.5.1.47, 2.5.1.65
   O-Acetyl-L-serine + Hydrogen sulfide => Acetate + L-Cysteine  (default)
   Genes: I6I11_06535

65. O-succinylhomoserine lyase (L-cysteine), EC 2.5.1.48
   L-Cysteine + O-Succinyl-L-homoserine => L-Cystathionine + H+ + Succinate  (default)
   Genes: I6I11_06075

66. Cystathionine b-lyase, EC 4.4.1.8
   L-Cystathionine + H2O => L-Homocysteine + Ammonium + Pyruvate  (default)
   Genes: I6I11_05560

67. 2-aceto-2-hydroxybutanoate synthase, EC 2.2.1.6
   2-Oxobutanoate + H+ + Pyruvate => (S)-2-Aceto-2-hydroxybutanoate + CO2  (default)
   Genes: I6I11_12895 or I6I11_01720 or I6I11_01725

68. Acetolactate synthase, EC 2.2.1.6
   H+ + 2 Pyruvate => (S)-2-Acetolactate + CO2  (default)
   Genes: I6I11_12895 or (I6I11_01720 and I6I11_01725)

69. Pyruvate carboxylase, EC 6.4.1.1
   ATP + Bicarbonate + Pyruvate => ADP + H+ + Oxaloacetate + Phosphate  (default)
   Genes: I6I11_12315

70. Citrate synthase, EC 2.3.3.1, 2.3.3.16, 2.3.3.3
   Acetyl-CoA + H2O + Oxaloacetate => Citrate + Coenzyme A + H+  (default)
   Genes: I6I11_13415

71. Aconitate hydratase, EC 4.2.1.3
   Citrate <=> Isocitrate  (default)
   Genes: I6I11_02345

72. L-serine deaminase, EC 4.3.1.15, 4.3.1.17, 4.3.1.19
   L-Serine => Ammonium + Pyruvate  (default)
   Genes: I6I11_03135 or I6I11_03680

73. Prephenate dehydratase, EC 4.2.1.51, 4.2.1.91
   H+ + Prephenate => CO2 + H2O + Phenylpyruvate  (default)
   Genes: I6I11_08200

74. Transketolase, EC 2.2.1.1
   D-Erythrose 4-phosphate + D-Xylulose 5-phosphate <=> D-Fructose 6-phosphate + Glyceraldehyde 3-phosphate  (default)
   Genes: I6I11_02230

75. Triose-phosphate isomerase, EC 5.3.1.1
   Dihydroxyacetone phosphate <=> Glyceraldehyde 3-phosphate  (default)
   Genes: I6I11_02200

76. Asparagine synthase (glutamine-hydrolysing), EC 6.3.5.4
   L-Aspartate + ATP + L-Glutamine + H2O => AMP + L-Asparagine + L-Glutamate + H+ + Diphosphate  (default)
   Genes: I6I11_04835

77. Histidinol-phosphatase, EC 3.1.3.15
   H2O + L-Histidinol phosphate => L-Histidinol + Phosphate  (default)
   Genes: I6I11_13235 or I6I11_04470

78. Histidinol dehydrogenase, EC 1.1.1.23
   H2O + L-Histidinol + 2 Nicotinamide adenine dinucleotide => 3 H+ + L-Histidine + 2 Nicotinamide adenine dinucleotide - reduced  (default)
   Genes: I6I11_04480

79. Dihydroxy-acid dehydratase (2,3-dihydroxy-3-methylbutanoate), EC 4.2.1.9
   (R)-2,3-Dihydroxy-3-methylbutanoate => 3-Methyl-2-oxobutanoate + H2O  (default)
   Genes: I6I11_01710

80. Dihydroxy-acid dehydratase (2,3-dihydroxy-3-methylpentanoate), EC 4.2.1.9
   (R)-2,3-Dihydroxy-3-methylpentanoate => (S)-3-Methyl-2-oxopentanoate + H2O  (default)
   Genes: I6I11_01710

81. Enolase, EC 4.2.1.11
   D-Glycerate 2-phosphate <=> H2O + Phosphoenolpyruvate  (default)
   Genes: I6I11_00575

82. Pyruvate kinase, EC 2.7.1.40
   ADP + H+ + Phosphoenolpyruvate => ATP + Pyruvate  (default)
   Genes: I6I11_04415

83. Homoserine dehydrogenase (NADPH), EC 1.1.1.3
   L-Homoserine + Nicotinamide adenine dinucleotide phosphate <=> L-Aspartate 4-semialdehyde + H+ + Nicotinamide adenine dinucleotide phosphate - reduced  (default)
   Genes: I6I11_01310

84. Homoserine kinase, EC 2.7.1.39
   ATP + L-Homoserine => ADP + H+ + O-Phospho-L-homoserine  (default)
   Genes: I6I11_01315

85. Threonine synthase, EC 4.2.3.1
   H2O + O-Phospho-L-homoserine => Phosphate + L-Threonine  (default)
   Genes: I6I11_05000

86. Threonine aldolase, EC 4.1.2.48, 4.1.2.5
   L-Threonine => Acetaldehyde + Glycine  (default)
   Genes: I6I11_11890

87. L-threonine deaminase, EC 4.3.1.19
   L-Threonine => 2-Oxobutanoate + Ammonium  (default)
   Genes: I6I11_03680 or I6I11_04540

88. Phosphoglycerate mutase, EC 5.4.2.1, 5.4.2.11, 5.4.2.12
   D-Glycerate 2-phosphate <=> 3-Phospho-D-glycerate  (default)
   Genes: I6I11_08195 or I6I11_10870 or I6I11_11015 or I6I11_05690

89. Phosphoglycerate dehydrogenase, EC 1.1.1.95
   3-Phospho-D-glycerate + Nicotinamide adenine dinucleotide => 3-Phosphohydroxypyruvate + H+ + Nicotinamide adenine dinucleotide - reduced  (default)
   Genes: I6I11_01845

90. Ribulose 5-phosphate 3-epimerase, EC 5.1.3.1
   D-Ribulose 5-phosphate <=> D-Xylulose 5-phosphate  (default)
   Genes: I6I11_02140

91. Succinyl-diaminopimelate desuccinylase, EC 3.5.1.18
   H2O + N-Succinyl-LL-2,6-diaminoheptanedioate => LL-2,6-Diaminoheptanedioate + Succinate  (default)
   Genes: I6I11_09530 or I6I11_13285 or I6I11_01010

92. Diaminopimelate epimerase, EC 5.1.1.7
   LL-2,6-Diaminoheptanedioate <=> Meso-2,6-Diaminoheptanedioate  (default)
   Genes: I6I11_03805

93. Diaminopimelate decarboxylase, EC 4.1.1.20
   Meso-2,6-Diaminoheptanedioate + H+ => CO2 + L-Lysine  (default)
   Genes: I6I11_01305

94. Tetrahydrodipicolinate succinylase, EC 2.3.1.117
   H2O + Succinyl-CoA + 2,3,4,5-Tetrahydrodipicolinate => Coenzyme A + N-Succinyl-2-L-amino-6-oxoheptanedioate  (default)
   Genes: I6I11_01000

Genes: I6I11_10105, I6I11_02845, I6I11_12895, I6I11_01720, I6I11_01725, I6I11_12265, I6I11_13285, I6I11_05615, I6I11_02345, I6I11_02840, I6I11_02855, I6I11_07405, I6I11_07460, I6I11_00975, I6I11_08995, I6I11_09000, I6I11_08990, I6I11_02820, I6I11_02825, I6I11_10175, I6I11_04835, I6I11_10170, I6I11_12780, I6I11_02445, I6I11_13600, I6I11_03025, I6I11_13415, I6I11_06535, I6I11_05560, I6I11_01305, I6I11_03805, I6I11_04755, I6I11_01710, I6I11_03015, I6I11_07300, I6I11_03010, I6I11_00575, I6I11_05705, I6I11_00435, I6I11_02190, I6I11_00665, I6I11_04960, I6I11_05035, I6I11_05745, I6I11_04480, I6I11_13235, I6I11_04470, I6I11_01310, I6I11_01315, I6I11_09870, I6I11_04475, I6I11_12135, I6I11_12160, I6I11_04440, I6I11_04455, I6I11_09005, I6I11_04425, I6I11_04855, I6I11_10155, I6I11_02115, I6I11_09295, I6I11_02835, I6I11_12820, I6I11_02850, I6I11_10900, I6I11_12315, I6I11_01845, I6I11_02195, I6I11_08195, I6I11_10870, I6I11_11015, I6I11_05690, I6I11_12095, I6I11_09965, I6I11_08200, I6I11_04450, I6I11_04435, I6I11_02440, I6I11_13055, I6I11_13410, I6I11_02330, I6I11_09370, I6I11_10915, I6I11_06370, I6I11_04415, I6I11_10630, I6I11_02140, I6I11_09530, I6I11_01010, I6I11_13340, I6I11_06540, I6I11_03135, I6I11_03680, I6I11_03035, I6I11_03020, I6I11_06075, I6I11_02225, I6I11_01000, I6I11_11890, I6I11_04540, I6I11_05000, I6I11_02230, I6I11_02200, I6I11_09010, I6I11_09015

Subsystem: Biosynthesis of amino acids